Organism: Bacillus mycoides (strain KBAB4) (Bacillus weihenstephanensis)

Member: Coproheme decarboxylase, gene chdC (BcerKBAB4_5181), UniProt A9VSI0, EC 1.3.98.5
  Fe-coproporphyrin III + 2 H2O2 + 2 H(+) => heme b + 2 CO2 + 4 H2O [RHEA:56516]
  Fe-coproporphyrin III + H2O2 + H(+) => harderoheme III + CO2 + 2 H2O [RHEA:57940]
  harderoheme III + H2O2 + H(+) => heme b + CO2 + 2 H2O [RHEA:57944]
  Cofactors: Fe-coproporphyrin III
  Evidence for the pathway: by sequence model
Member: Coproporphyrin III ferrochelatase, gene cpfC (BcerKBAB4_0990), UniProt A9VI99, EC 4.99.1.9
  coproporphyrin III + Fe(2+) => Fe-coproporphyrin III + 2 H(+) [RHEA:49572]
  Location: Cytoplasm
  Function: Involved in coproporphyrin-dependent heme b biosynthesis. Catalyzes the insertion of ferrous iron into coproporphyrin III to form Fe-coproporphyrin III.
  Evidence for the pathway: by sequence model

Pathway: protoheme biosynthesis (porphyrin-containing compound metabolism) in Bacillus mycoides (strain KBAB4) (Bacillus weihenstephanensis).
